Signalling family: Signaling by Indian hedgehog
Organism: Homo sapiens
Source: CellPhoneDB v5

Ligand -> receptor pairs (+ joins subunits):
1. IHH -> PTCH1+BOC (ligand-receptor)
2. IHH -> PTCH1+CDON (ligand-receptor)
3. IHH -> PTCH1+GAS1 (ligand-receptor)
4. IHH -> HHIP (ligand-ligand; inhibitory; PMID 10050855)

Ligand-side genes: IHH (Indian hedgehog protein)
Receptor genes: BOC (Brother of CDO); CDON (Cell adhesion molecule-related/down-regulated by oncogenes); GAS1 (Growth arrest-specific protein 1); HHIP (Hedgehog-interacting protein); PTCH1 (Protein patched homolog 1)